MNXR100262: L glutamine transport in via proton antiport vacuolar

Reaction: PMF (MNXM01) [side 1] + L-glutamine (MNXM37) [side 2] = PMF (MNXM01) [side 2] + L-glutamine (MNXM37) [side 1]
Mass and charge balanced. Transport between compartments.
Compounds:
- PMF (MNXM01; mnx:PMF), H, charge 1, SMILES [H+]
- L-glutamine (MNXM37; chebi:58359), C5H10N2O3, charge 0, SMILES NC(=O)CC[C@H]([NH3+])C(=O)[O-]

The same reaction in each source database:
- BiGG GLNt6 (L glutamine transport in via proton antiport vacuolar): H+ [cytosol] + L-Glutamine [vacuole] = L-Glutamine [cytosol] + H+ [vacuole]
- ModelSEED rxn13301 (L-glutamine transport in via proton antiport (vacuolar); GLNt6; L-glutamine transport in via proton antiport): L-Glutamine [inside] + H+ [outside] = L-Glutamine [outside] + H+ [inside]
